Glyoxylate Metabolism in Shigella dysenteriae Sd197
Subsystem of iSDY_1059, a genome-scale metabolic model of Shigella dysenteriae Sd197. It holds 4 reactions and 4 genes.

reaction | equation | compartment | EC | gene rule | PMID
Glyoxalate carboligase | 2 Glyoxylate + H+ → 2-Hydroxy-3-oxopropanoate + CO2 | cytosol | 4.1.1.47 | gcl | -
Glycolate dehydrogenase (NAD) | Glyoxylate + H+ + NADH → Glycolate + NAD+ | cytosol | 1.1.1.79, 1.1.1.26, 1.1.1.29 | yiaE or ycdW | -
Glycolate dehydrogenase (NADP) | Glyoxylate + H+ + NADPH → Glycolate + NADP+ | cytosol | 1.1.1.79 | ycdW or yiaE | -
Glycerate kinase | ATP + (R)-Glycerate → 3-Phospho-D-glycerate + ADP + H+ | cytosol | 2.7.1.31 | yhaD | -